Regulon: Bcav_0107 regulon
Organism: Beutenbergia cavernae DSM 12333
Source: RegPrecise 3
Regulator type: Transcription factor
Size: 2 genes in 1 operons
Method: comparative genomics reconstruction; positions are relative to the first gene's start codon
Biological process: Multidrug efflux
Regulator family: GntR/Others
Regulator locus tag: Bcav_0107
Regulog: Bcav_0107 - Micrococcineae

Regulated operons:
- Bcav_0107-SCO3813. Site: TTGTTCTAGTAGAATACGAACAT at -21 (score 5.2). Genes: Bcav_0107: Transcriptional regulator, GntR family; SCO3813 (Bcav_0108): integral membrane protein.
